Curated chemical-gene interactions, Comparative Toxicogenomics Database (part 4 of 8)
Organism: Homo sapiens

- [Sodium Chloride co-treated with the compound] results in decreased expression of and affects the localization of HSP90AB4P protein (PMID 38598786)
- [Sodium Chloride co-treated with the compound] results in decreased expression of and affects the localization of HSP90B1 protein (PMID 38598786)
- [Furaldehyde co-treated with the compound] results in decreased expression of HSPA1A protein (PMID 38598786)
- [the compound co-treated with Furaldehyde] results in increased expression of and affects the localization of HSPA1A protein (PMID 38598786)
- [Sodium Chloride co-treated with the compound] results in decreased expression of HSPA1A protein (PMID 38598786)
- [Sodium Chloride co-treated with the compound] results in decreased expression of and affects the localization of HSPA4 protein (PMID 38598786)
- [Sodium Chloride co-treated with the compound] results in decreased expression of and affects the localization of HSPA4L protein (PMID 38598786)
- [the compound co-treated with Furaldehyde] results in increased expression of and affects the localization of HSPA5 protein (PMID 38598786)
- [Sodium Chloride co-treated with the compound] results in decreased expression of and affects the localization of HSPA5 protein (PMID 38598786)
- [Sodium Chloride co-treated with the compound] results in decreased expression of HSPA5 protein (PMID 38598786)
- [the compound co-treated with Furaldehyde] results in increased expression of and affects the localization of HSPA8 protein (PMID 38598786)
- [Sodium Chloride co-treated with the compound] results in decreased expression of HSPA8 protein (PMID 38598786)
- [Sodium Chloride co-treated with the compound] results in decreased expression of and affects the localization of HSPA9 protein (PMID 38598786)
- [the compound co-treated with Furaldehyde] results in increased expression of and affects the localization of HSPD1 protein (PMID 38598786)
- [Sodium Chloride co-treated with the compound] results in decreased expression of and affects the localization of HSPD1 protein (PMID 38598786)
- [Furaldehyde co-treated with the compound] results in decreased expression of HSPH1 protein (PMID 38598786)
- [Sodium Chloride co-treated with the compound] results in decreased expression of and affects the localization of HSPH1 protein (PMID 38598786)
- [Furaldehyde co-treated with the compound] results in decreased expression of HUWE1 protein (PMID 38598786)
- [Sodium Chloride co-treated with the compound] results in decreased expression of and affects the localization of IARS1 protein (PMID 38598786)
- [Sodium Chloride co-treated with the compound] results in increased expression of IARS2 protein (PMID 38598786)
- [the compound co-treated with Furaldehyde] results in decreased expression of and affects the localization of IDE protein (PMID 38598786)
- [Sodium Chloride co-treated with the compound] results in decreased expression of and affects the localization of IDE protein (PMID 38598786)
- [the compound co-treated with Furaldehyde] results in increased expression of and affects the localization of IDH1 protein (PMID 38598786)
- [Sodium Chloride co-treated with the compound] results in decreased expression of and affects the localization of IDH1 protein (PMID 38598786)
- [the compound co-treated with Furaldehyde] results in decreased expression of and affects the localization of IDH3A protein (PMID 38598786)
- [Sodium Chloride co-treated with the compound] results in decreased expression of and affects the localization of IDH3A protein (PMID 38598786)
- [the compound co-treated with Furaldehyde] results in decreased expression of and affects the localization of IFIT1 protein (PMID 38598786)
- [Sodium Chloride co-treated with the compound] results in decreased expression of and affects the localization of IFIT1 protein (PMID 38598786)
- [Sodium Chloride co-treated with the compound] results in decreased expression of IFIT1 protein (PMID 38598786)
- [Furaldehyde co-treated with the compound] results in decreased expression of IGF2BP2 protein (PMID 38598786)
- [Sodium Chloride co-treated with the compound] results in increased expression of IGF2BP3 protein (PMID 38598786)
- [Sodium Chloride co-treated with the compound] results in decreased expression of and affects the localization of IL18 protein (PMID 38598786)
- [the compound co-treated with Furaldehyde] results in decreased expression of and affects the localization of IL1RN protein (PMID 38598786)
- [Sodium Chloride co-treated with the compound] results in decreased expression of and affects the localization of IL1RN protein (PMID 38598786)
- [Sodium Chloride co-treated with the compound] results in decreased expression of ILF2 protein (PMID 38598786)
- [Furaldehyde co-treated with the compound] results in decreased expression of ILF3 protein (PMID 38598786)
- [the compound co-treated with Furaldehyde] results in increased expression of and affects the localization of ILF3 protein (PMID 38598786)
- [Sodium Chloride co-treated with the compound] results in decreased expression of ILF3 protein (PMID 38598786)
- [Sodium Chloride co-treated with the compound] results in increased expression of and affects the localization of ILF3 protein (PMID 38598786)
- [Sodium Chloride co-treated with the compound] results in decreased expression of and affects the localization of IPO5 protein (PMID 38598786)
- [Furaldehyde co-treated with the compound] results in decreased expression of IPO7 protein (PMID 38598786)
- [Sodium Chloride co-treated with the compound] results in decreased expression of and affects the localization of IPO7 protein (PMID 38598786)
- [Furaldehyde co-treated with the compound] results in decreased expression of IQGAP1 protein (PMID 38598786)
- [Sodium Chloride co-treated with the compound] results in decreased expression of and affects the localization of IQGAP1 protein (PMID 38598786)
- [the compound co-treated with Furaldehyde] results in decreased expression of and affects the localization of ISG15 protein (PMID 38598786)
- [Sodium Chloride co-treated with the compound] results in decreased expression of and affects the localization of ISG15 protein (PMID 38598786)
- [Sodium Chloride co-treated with the compound] results in decreased expression of ISG15 protein (PMID 38598786)
- [Sodium Chloride co-treated with the compound] results in increased expression of and affects the localization of IST1 protein (PMID 38598786)
- [Furaldehyde co-treated with the compound] results in increased expression of ITGA2 protein (PMID 38598786)
- [Sodium Chloride co-treated with the compound] results in increased expression of and affects the localization of ITGA2 protein (PMID 38598786)
- [Sodium Chloride co-treated with the compound] results in increased expression of and affects the localization of ITGA3 protein (PMID 38598786)
- [Furaldehyde co-treated with the compound] results in increased expression of ITGA5 protein (PMID 38598786)
- [Sodium Chloride co-treated with the compound] results in increased expression of and affects the localization of ITGA5 protein (PMID 38598786)
- [Furaldehyde co-treated with the compound] results in increased expression of ITGA6 protein (PMID 38598786)
- [Sodium Chloride co-treated with the compound] results in increased expression of and affects the localization of ITGA6 protein (PMID 38598786)
- [Sodium Chloride co-treated with the compound] results in increased expression of ITGA6 protein (PMID 38598786)
- [Sodium Chloride co-treated with the compound] results in increased expression of and affects the localization of ITGAV protein (PMID 38598786)
- [the compound co-treated with Furaldehyde] results in increased expression of and affects the localization of ITGB1 protein (PMID 38598786)
- [Sodium Chloride co-treated with the compound] results in increased expression of and affects the localization of ITGB1 protein (PMID 38598786)
- [Sodium Chloride co-treated with the compound] results in decreased expression of ITGB4 protein (PMID 38598786)
- [Sodium Chloride co-treated with the compound] results in increased expression of and affects the localization of ITGB4 protein (PMID 38598786)
- [Sodium Chloride co-treated with the compound] results in increased expression of and affects the localization of ITGB6 protein (PMID 38598786)
- [the compound co-treated with Furaldehyde] results in decreased expression of and affects the localization of ITPR3 protein (PMID 38598786)
- [Sodium Chloride co-treated with the compound] results in decreased expression of and affects the localization of ITPR3 protein (PMID 38598786)
- [Sodium Chloride co-treated with the compound] results in increased expression of ITPR3 protein (PMID 38598786)
- [the compound co-treated with Furaldehyde] results in decreased expression of and affects the localization of ITPRID2 protein (PMID 38598786)
- [Sodium Chloride co-treated with the compound] results in decreased expression of and affects the localization of ITPRID2 protein (PMID 38598786)
- [the compound co-treated with Furaldehyde] results in decreased expression of and affects the localization of IVL protein (PMID 38598786)
- [Sodium Chloride co-treated with the compound] results in decreased expression of IVL protein (PMID 38598786)
- [Sodium Chloride co-treated with the compound] results in increased expression of and affects the localization of JPT1 protein (PMID 38598786)
- [Sodium Chloride co-treated with the compound] results in increased expression of and affects the localization of JPT2 protein (PMID 38598786)
- [the compound co-treated with Furaldehyde] results in decreased expression of and affects the localization of JUP protein (PMID 38598786)
- [Sodium Chloride co-treated with the compound] results in decreased expression of and affects the localization of JUP protein (PMID 38598786)
- [Sodium Chloride co-treated with the compound] results in increased expression of JUP protein (PMID 38598786)
- [the compound co-treated with Furaldehyde] results in increased expression of and affects the localization of KARS1 protein (PMID 38598786)
- [Sodium Chloride co-treated with the compound] results in decreased expression of KHDRBS1 protein (PMID 38598786)
- [Sodium Chloride co-treated with the compound] results in increased expression of and affects the localization of KHDRBS1 protein (PMID 38598786)
- [Sodium Chloride co-treated with the compound] results in decreased expression of KHSRP protein (PMID 38598786)
- [Sodium Chloride co-treated with the compound] results in increased expression of and affects the localization of KHSRP protein (PMID 38598786)
- [Sodium Chloride co-treated with the compound] results in increased expression of and affects the localization of KIAA1217 protein (PMID 38598786)
- [the compound co-treated with Furaldehyde] results in decreased expression of and affects the localization of KIAA1671 protein (PMID 38598786)
- [Sodium Chloride co-treated with the compound] results in decreased expression of and affects the localization of KIAA1671 protein (PMID 38598786)
- [Furaldehyde co-treated with the compound] results in decreased expression of KIF5B protein (PMID 38598786)
- [the compound co-treated with Furaldehyde] results in decreased expression of and affects the localization of KLC3 protein (PMID 38598786)
- [Sodium Chloride co-treated with the compound] results in decreased expression of and affects the localization of KPNB1 protein (PMID 38598786)
- [Sodium Chloride co-treated with the compound] results in increased expression of and affects the localization of KRAS protein (PMID 38598786)
- [the compound co-treated with Furaldehyde] results in decreased expression of and affects the localization of KRT1 protein (PMID 38598786)
- [Sodium Chloride co-treated with the compound] results in decreased expression of and affects the localization of KRT1 protein (PMID 38598786)
- [Sodium Chloride co-treated with the compound] results in decreased expression of KRT1 protein (PMID 38598786)
- [the compound co-treated with Furaldehyde] results in decreased expression of and affects the localization of KRT10 protein (PMID 38598786)
- [Sodium Chloride co-treated with the compound] results in decreased expression of and affects the localization of KRT10 protein (PMID 38598786)
- [Sodium Chloride co-treated with the compound] results in decreased expression of KRT10 protein (PMID 38598786)
- [Sodium Chloride co-treated with the compound] results in decreased expression of and affects the localization of KRT12 protein (PMID 38598786)
- [Sodium Chloride co-treated with the compound] results in increased expression of KRT12 protein (PMID 38598786)
- [Sodium Chloride co-treated with the compound] results in decreased expression of and affects the localization of KRT13 protein (PMID 38598786)
- [Sodium Chloride co-treated with the compound] results in increased expression of KRT13 protein (PMID 38598786)
- [Sodium Chloride co-treated with the compound] results in decreased expression of and affects the localization of KRT14 protein (PMID 38598786)
- [Sodium Chloride co-treated with the compound] results in increased expression of KRT14 protein (PMID 38598786)
- [Sodium Chloride co-treated with the compound] results in decreased expression of and affects the localization of KRT15 protein (PMID 38598786)
- [Sodium Chloride co-treated with the compound] results in decreased expression of and affects the localization of KRT16 protein (PMID 38598786)
- [Sodium Chloride co-treated with the compound] results in decreased expression of and affects the localization of KRT17 protein (PMID 38598786)
- [the compound co-treated with Furaldehyde] results in increased expression of and affects the localization of KRT18 protein (PMID 38598786)
- [Sodium Chloride co-treated with the compound] results in decreased expression of and affects the localization of KRT18 protein (PMID 38598786)
- [Sodium Chloride co-treated with the compound] results in increased expression of KRT18 protein (PMID 38598786)
- [the compound co-treated with Furaldehyde] results in increased expression of and affects the localization of KRT19 protein (PMID 38598786)
- [Sodium Chloride co-treated with the compound] results in decreased expression of and affects the localization of KRT19 protein (PMID 38598786)
- [Furaldehyde co-treated with the compound] results in decreased expression of KRT23 protein (PMID 38598786)
- [Sodium Chloride co-treated with the compound] results in decreased expression of and affects the localization of KRT23 protein (PMID 38598786)
- [Sodium Chloride co-treated with the compound] results in increased expression of KRT23 protein (PMID 38598786)
- [Furaldehyde co-treated with the compound] results in increased expression of KRT24 protein (PMID 38598786)
- [the compound co-treated with Furaldehyde] results in decreased expression of and affects the localization of KRT24 protein (PMID 38598786)
- [Sodium Chloride co-treated with the compound] results in decreased expression of and affects the localization of KRT24 protein (PMID 38598786)
- [Sodium Chloride co-treated with the compound] results in increased expression of KRT24 protein (PMID 38598786)
- [Sodium Chloride co-treated with the compound] results in decreased expression of and affects the localization of KRT28 protein (PMID 38598786)
- [the compound co-treated with Furaldehyde] results in decreased expression of and affects the localization of KRT4 protein (PMID 38598786)
- [Sodium Chloride co-treated with the compound] results in decreased expression of and affects the localization of KRT4 protein (PMID 38598786)
- [Sodium Chloride co-treated with the compound] results in increased expression of KRT4 protein (PMID 38598786)
- [the compound co-treated with Furaldehyde] results in decreased expression of and affects the localization of KRT5 protein (PMID 38598786)
- [Sodium Chloride co-treated with the compound] results in decreased expression of and affects the localization of KRT5 protein (PMID 38598786)
- [Sodium Chloride co-treated with the compound] results in increased expression of KRT5 protein (PMID 38598786)
- [Sodium Chloride co-treated with the compound] results in decreased expression of and affects the localization of KRT6A protein (PMID 38598786)
- [Sodium Chloride co-treated with the compound] results in decreased expression of and affects the localization of KRT6B protein (PMID 38598786)
- [Furaldehyde co-treated with the compound] results in decreased expression of KRT7 protein (PMID 38598786)
- [Sodium Chloride co-treated with the compound] results in decreased expression of and affects the localization of KRT7 protein (PMID 38598786)
- [Furaldehyde co-treated with the compound] results in increased expression of KRT75 protein (PMID 38598786)
- [the compound co-treated with Furaldehyde] results in decreased expression of and affects the localization of KRT75 protein (PMID 38598786)
- [Sodium Chloride co-treated with the compound] results in decreased expression of and affects the localization of KRT75 protein (PMID 38598786)
- [Sodium Chloride co-treated with the compound] results in increased expression of KRT75 protein (PMID 38598786)
- [Sodium Chloride co-treated with the compound] results in decreased expression of and affects the localization of KRT77 protein (PMID 38598786)
- [the compound co-treated with Furaldehyde] results in decreased expression of and affects the localization of KRT78 protein (PMID 38598786)
- [Sodium Chloride co-treated with the compound] results in decreased expression of and affects the localization of KRT78 protein (PMID 38598786)
- [Sodium Chloride co-treated with the compound] results in increased expression of KRT78 protein (PMID 38598786)
- [Sodium Chloride co-treated with the compound] results in decreased expression of and affects the localization of KRT8 protein (PMID 38598786)
- [Sodium Chloride co-treated with the compound] results in increased expression of KRT8 protein (PMID 38598786)
- [the compound co-treated with Furaldehyde] results in decreased expression of and affects the localization of KRT80 protein (PMID 38598786)
- [Sodium Chloride co-treated with the compound] results in decreased expression of and affects the localization of KRT80 protein (PMID 38598786)
- [Sodium Chloride co-treated with the compound] results in increased expression of KRT80 protein (PMID 38598786)
- [the compound co-treated with Furaldehyde] results in increased expression of and affects the localization of KTN1 protein (PMID 38598786)
- [Sodium Chloride co-treated with the compound] results in decreased expression of KTN1 protein (PMID 38598786)
- [Sodium Chloride co-treated with the compound] results in increased expression of and affects the localization of KTN1 protein (PMID 38598786)
- [the compound co-treated with Furaldehyde] results in increased expression of and affects the localization of LAD1 protein (PMID 38598786)
- [Sodium Chloride co-treated with the compound] results in decreased expression of LAD1 protein (PMID 38598786)
- [Furaldehyde co-treated with the compound] results in increased expression of LAMA3 protein (PMID 38598786)
- [Sodium Chloride co-treated with the compound] results in decreased expression of LAMA3 protein (PMID 38598786)
- [Sodium Chloride co-treated with the compound] results in increased expression of and affects the localization of LAMA3 protein (PMID 38598786)
- [Furaldehyde co-treated with the compound] results in increased expression of LAMB3 protein (PMID 38598786)
- [Sodium Chloride co-treated with the compound] results in decreased expression of LAMB3 protein (PMID 38598786)
- [Sodium Chloride co-treated with the compound] results in decreased expression of LAMC2 protein (PMID 38598786)
- [Sodium Chloride co-treated with the compound] results in increased expression of and affects the localization of LAMP1 protein (PMID 38598786)
- [the compound co-treated with Furaldehyde] results in decreased expression of and affects the localization of LAP3 protein (PMID 38598786)
- [Sodium Chloride co-treated with the compound] results in decreased expression of LAP3 protein (PMID 38598786)
- [Furaldehyde co-treated with the compound] results in decreased expression of LARP1 protein (PMID 38598786)
- [the compound co-treated with Furaldehyde] results in increased expression of and affects the localization of LARP1 protein (PMID 38598786)
- [Sodium Chloride co-treated with the compound] results in decreased expression of LARP1 protein (PMID 38598786)
- [Sodium Chloride co-treated with the compound] results in increased expression of and affects the localization of LARP1 protein (PMID 38598786)
- [Sodium Chloride co-treated with the compound] results in decreased expression of and affects the localization of LARS1 protein (PMID 38598786)
- [Sodium Chloride co-treated with the compound] results in increased expression of LARS1 protein (PMID 38598786)
- [Sodium Chloride co-treated with the compound] results in decreased expression of LASP1 protein (PMID 38598786)
- [the compound co-treated with Furaldehyde] results in increased expression of and affects the localization of LDHA protein (PMID 38598786)
- [Sodium Chloride co-treated with the compound] results in decreased expression of and affects the localization of LDHA protein (PMID 38598786)
- [Sodium Chloride co-treated with the compound] results in decreased expression of LDHA protein (PMID 38598786)
- [the compound co-treated with Furaldehyde] results in increased expression of and affects the localization of LETM1 protein (PMID 38598786)
- [the compound co-treated with Furaldehyde] results in decreased expression of and affects the localization of LGALS1 protein (PMID 38598786)
- [Sodium Chloride co-treated with the compound] results in increased expression of and affects the localization of LGALS1 protein (PMID 38598786)
- [Sodium Chloride co-treated with the compound] results in increased expression of and affects the localization of LGALS3 protein (PMID 38598786)
- [Sodium Chloride co-treated with the compound] results in decreased expression of LGALS3BP protein (PMID 38598786)
- [the compound co-treated with Furaldehyde] results in decreased expression of and affects the localization of LGALSL protein (PMID 38598786)
- [Sodium Chloride co-treated with the compound] results in decreased expression of and affects the localization of LGALSL protein (PMID 38598786)
- [Furaldehyde co-treated with the compound] results in increased expression of LMAN1 protein (PMID 38598786)
- [the compound co-treated with Furaldehyde] results in increased expression of and affects the localization of LMNA protein (PMID 38598786)
- [Sodium Chloride co-treated with the compound] results in increased expression of and affects the localization of LMNA protein (PMID 38598786)
- [Sodium Chloride co-treated with the compound] results in decreased expression of LMNB1 protein (PMID 38598786)
- [the compound co-treated with Furaldehyde] results in increased expression of and affects the localization of LMNB2 protein (PMID 38598786)
- [Sodium Chloride co-treated with the compound] results in increased expression of and affects the localization of LMNB2 protein (PMID 38598786)
- [the compound co-treated with Furaldehyde] results in decreased expression of and affects the localization of LMO7 protein (PMID 38598786)
- [Sodium Chloride co-treated with the compound] results in decreased expression of and affects the localization of LMO7 protein (PMID 38598786)
- [Furaldehyde co-treated with the compound] results in increased expression of LNPEP protein (PMID 38598786)
- [Sodium Chloride co-treated with the compound] results in increased expression of and affects the localization of LNPEP protein (PMID 38598786)
- [Sodium Chloride co-treated with the compound] results in decreased expression of and affects the localization of LONP1 protein (PMID 38598786)
- [Sodium Chloride co-treated with the compound] results in increased expression of and affects the localization of LPP protein (PMID 38598786)
- [the compound co-treated with Furaldehyde] results in increased expression of and affects the localization of LRPPRC protein (PMID 38598786)
- [Sodium Chloride co-treated with the compound] results in decreased expression of and affects the localization of LRPPRC protein (PMID 38598786)
- [Sodium Chloride co-treated with the compound] results in increased expression of LRPPRC protein (PMID 38598786)
- [Sodium Chloride co-treated with the compound] results in increased expression of and affects the localization of LRRC1 protein (PMID 38598786)
- [Sodium Chloride co-treated with the compound] results in decreased expression of and affects the localization of LRRC47 protein (PMID 38598786)
- [Sodium Chloride co-treated with the compound] results in increased expression of and affects the localization of LSR protein (PMID 38598786)
- [Furaldehyde co-treated with the compound] results in decreased expression of LSS protein (PMID 38598786)
- [the compound co-treated with Furaldehyde] results in increased expression of and affects the localization of LSS protein (PMID 38598786)
- [the compound co-treated with Furaldehyde] results in increased expression of and affects the localization of LTA4H protein (PMID 38598786)
- [Sodium Chloride co-treated with the compound] results in decreased expression of and affects the localization of LTA4H protein (PMID 38598786)
- [Sodium Chloride co-treated with the compound] results in decreased expression of LTA4H protein (PMID 38598786)
- [Sodium Chloride co-treated with the compound] results in increased expression of and affects the localization of LUC7L2 protein (PMID 38598786)
- [Sodium Chloride co-treated with the compound] results in decreased expression of and affects the localization of LUZP1 protein (PMID 38598786)
- [Sodium Chloride co-treated with the compound] results in increased expression of LUZP1 protein (PMID 38598786)
- [Sodium Chloride co-treated with the compound] results in decreased expression of LY6D protein (PMID 38598786)
- [Sodium Chloride co-treated with the compound] results in increased expression of and affects the localization of LY6D protein (PMID 38598786)
- [Furaldehyde co-treated with the compound] results in increased expression of LYPD3 protein (PMID 38598786)
- [Sodium Chloride co-treated with the compound] results in increased expression of LYPD3 protein (PMID 38598786)
- [Furaldehyde co-treated with the compound] results in decreased expression of MACF1 protein (PMID 38598786)
- [the compound co-treated with Furaldehyde] results in decreased expression of and affects the localization of MACF1 protein (PMID 38598786)
- [Sodium Chloride co-treated with the compound] results in decreased expression of and affects the localization of MACF1 protein (PMID 38598786)
- [Sodium Chloride co-treated with the compound] results in increased expression of MACF1 protein (PMID 38598786)
- [the compound co-treated with Furaldehyde] results in increased expression of and affects the localization of MAP4 protein (PMID 38598786)
- [Sodium Chloride co-treated with the compound] results in decreased expression of MAP4 protein (PMID 38598786)
- [Furaldehyde co-treated with the compound] results in decreased expression of MAP7 protein (PMID 38598786)
- [Sodium Chloride co-treated with the compound] results in decreased expression of MAP7 protein (PMID 38598786)
- [Furaldehyde co-treated with the compound] results in decreased expression of MAP7D1 protein (PMID 38598786)
- [the compound co-treated with Furaldehyde] results in increased expression of and affects the localization of MAP7D1 protein (PMID 38598786)
- [Sodium Chloride co-treated with the compound] results in increased expression of and affects the localization of MAP7D1 protein (PMID 38598786)

Compound: pyrogallol 1,3-dimethyl ether (MeSH C010120)
